Regulator effect networks generated by Ingenuity Pathway Analysis (IPA) in MCF7 over-expressed mitochondrial fission factor (MFF)
Mitochondrial Fission Factor (MFF) Inhibits Mitochondrial Metabolism and Reduces Breast Cancer Stem Cell (CSC) Activity. Rosa Sánchez-Alvarez, et al. Front Oncol. 2020;10:1776. PMC7642822, F8

Regulator effect networks generated by Ingenuity Pathway Analysis (IPA) in MCF7 over-expressed mitochondrial fission factor (MFF). IPA analysis generated several regulator effect networks in MCF7 cells over-expressing mitochondrial fission factor (MFF). Both upstream regulators and downstream cellular responses were identified in relation to certain proteins significantly altered in our dataset. Upstream regulators are shown at the top while functions and phenotypes are displayed at the bottom. Significantly regulated proteins connecting the upper and lower panel are displayed in the middle. Red and green colors represent significant up/down-regulation, respectively, with the intensity of the color reflecting the degree of change. Orange color predicts an overall activation of the pathway while blue indicates a prediction of an overall decrease based on z-score value. Inconsistent relationships are represented as yellow line. Note that in MCF7 harboring MFF some of the proteins in our dataset have been predicted to be inhibited by the upstream regulators ERG, LGALS3, and MYC leading to an overall inhibition (blue) of cell survival and/or activation (orange) of cell death. (A) Cell survival and adhesion; (B) Cell death.

Candidate Homo sapiens genes, from OCR of the figure and alias matching: CCND1, KRT19, ITGB1, CCNA2, RB1, RPA1, SVIL, ADD1, MAP2K1, MUC1, PXN, PARVA, ROCK2, XPO1, PDCD4, NFKBIA, BAX, RHOA, CD14, TYMS, CLU, FASN
